1-palmitoyl-2-(11Z-octadecenoyl)-sn-glycerol-3-phosphate (cpd31624) in ModelSEED biochemistry

formula C37H69O8P, charge -2, mass 672.921; SMILES CCCCCC/C=C\CCCCCCCCCC(=O)O[C@H](COC(=O)CCCCCCCCCCCCCCC)COP(=O)([O-])[O-]; InChIKey YDFKTEAAIYLUQP-JUOLSMOWSA-L

Synonyms: 1-palmitoyl-2-cis-vaccenoyl phosphatidate; 16:0-18:1-PA

MetaCyc CPD-18352

Formed in:
- 1-Palmitoylglycerol 3-phosphate + (Z)-11-octadecenoic acyl-CoA <=> CoA + 1-palmitoyl-2-(11Z-octadecenoyl)-sn-glycerol-3-phosphate (rxn41042)
- 1-Palmitoylglycerol 3-phosphate + Cis-vaccenoyl-ACPs <=> ACP + 1-palmitoyl-2-(11Z-octadecenoyl)-sn-glycerol-3-phosphate (rxn46670)